Reaction: Ubiquinone + Methyl-S-dihydroorotate <-> Ubiquinol + Methyl-S-orotate (SABIO-RK)
MetaNetX Reaction: MNXR144323

Bos taurus: dihydroorotate dehydrogenase (quinone) (EC 1.3.5.2).
  - Ubiquinone + Methyl-S-dihydroorotate => Methyl-S-orotate + Ubiquinol; rate law Michaelis-Menten; pH 8, 37 °C; concentration(Methyl-S-dihydroorotate) 0 to 0.0005 M, concentration(Ubiquinone) 6.8e-05 M, Vmax 0.00105 ± 8.333e-05 mol s^-1 g^-1, Km(Methyl-S-dihydroorotate) 1.94e-05 ± 3.6e-06 M